MNXR119262: luteolin-7-O-diglucuronide peroxidase

Reaction: 2 a radical of luteolin-7-O-diglucuronide (MNXM1101094) + 2 H2O (WATER) = 2 H(+) (MNXM1) + 2 luteolin 7-O-[(beta-D-glucuronosyl)-(1->2)-(beta-D-glucuronide)] (MNXM2129) + H2O2 (MNXM732620)
Mass and charge balanced.
EC numbers: 1.11.1.7 (peroxidase)

The same reaction in each source database:
- MetaCyc RXN-15288 (luteolin-7-O-diglucuronide peroxidase): 2 luteolin 7-O-beta-D-diglucuronide + hydrogen peroxide => 2 a radical of luteolin-7-O-diglucuronide + 2 H2O
- ModelSEED rxn45879 (luteolin-7-O-diglucuronide peroxidase): H2O2 + 2 Luteolin 7-O-beta-D-diglucuronide = 2 H2O + 2 H+ + 2 a-radical-of-luteolin-7-iOi-diglucuronid
